NAD Biosynthesis in an organism that the file does not name
Subsystem of Published model iPP668, a genome-scale metabolic model of an organism that the file does not name. It holds 7 reactions.
The model file names no subsystems; reactions are grouped by the subsystem or pathway that their identifiers have in BiGG, VMH, KEGG or MetaCyc, so a group may be only a fragment of its pathway.

1. NAD kinase  mitochondrial, EC 2.7.1.23
   atp + nad -> adp + h + nadp  (mitochondria)

2. NAD synthase  nh3   nuclear, EC 6.3.1.5, 6.3.5.1
   atp + dnad + nh4 -> amp + h + nad + ppi  (nucleus)

3. Nicotinamidase  reversible  mitochondrial, EC 3.5.1.19
   h2o + ncam <-> nac + nh4  (mitochondria)

4. NAPRTase  mitochondrial, EC 2.4.2.11
   h + nac + prpp -> nicrnt + ppi  (mitochondria)

5. Nicotinate nucleotide diphosphorylase  carboxylating   mitochondrial, EC 2.4.2.19
   2 h + prpp + quln -> co2 + nicrnt + ppi  (mitochondria)

6. Purine nucleoside phosphorylase  Adenosine   mitochondrial, EC 2.4.2.1
   adn + pi <-> ade + r1p  (mitochondria)

7. Purine nucleoside phosphorylase  Guanosine   mitochondrial, EC 2.4.2.1, 2.4.2.15
   gsn + pi <-> gua + r1p  (mitochondria)